# The Pseudorabies Virus Protein UL56 (UL56) Family (TC 9.B.350)

Transporter Classification Database family. Class 9: Incompletely Characterized Transport Systems; subclass 9.B: Putative transport proteins.

The Pseudorabies Virus Protein UL56 (UL56) Family The pseudorabies virus (PRV) protein UL56 (pUL56) has been implicated in viral dissemination and virulence in vivo. Lyu and Cai 2019 showed that it is localized to the Golgi and trans-Golgi network (TGN) via its C-terminal leucine-rich TMS. A Golgi-associated protein Rab6a, independent of interaction with pUL56, was downregulated by pUL56. Several leucine and proline residues proved to be essential for maintaining perinuclear accumulation. Thus, the leucine-rich transmembrane helix is responsible for pUL56 Golgi-TGN localization and retention, probably due to specific intracellular membrane insertion (Lyu and Cai 2019).